MNXR196568: reaction in the MetaNetX namespace

Reaction: adenosine 3',5'-bisphosphate (MNXM1103458) + (22R,23R)-28-Homocastasterone 22-O-sulfate (MNXM1367946) + H(+) (MNXM1) = 3'-phosphoadenylyl sulfate (MNXM1104555) + (22R,23R)-28-Homocastasterone (MNXM1372385)
Mass and charge balanced.
EC numbers: 2.8.2

The same reaction in each source database:
- SABIO-RK 15233: 3'-Phosphoadenylyl sulfate + (22R,23R)-28-Homocastasterone = Adenosine 3',5'-bisphosphate + (22R,23R)-28-Homocastasterone 22-O-sulfate
